Organism: Saccharomyces cerevisiae S288C
EC: 3.1.3.16
General function: tRNA wobble uridine modification
Specific function: Involved in the dephosphorylation of the large subunit of RNA polymerase II. Is required in late G1 for normal G1 cyclin expression, bud initiation and expression of certain genes that are periodically expressed during late G1. Associates with the SAP proteins in a cell cycle-dependent manner.

Reactions:
URE2–GLN3 => Nitrogen regulatory protein GLN3 + Transcriptional regulator URE2 + phosphate
Phosphorylated TIP41 => Type 2A phosphatase activator TIP41 + phosphate

Pathways:
TOR signalling pathway: Rapamycin based repression (PW002514)

Metabolites:
phosphate

Gene Ontology:
Function: dephosphorylation; DNA repair; fungal-type cell wall organization; G1/S transition of mitotic cell cycle; replicative cell aging; TOR signaling; tRNA wobble uridine modification; metal ion binding; cytoplasm; cell division; actin cytoskeleton organization; intracellular signal transduction; mitotic nuclear division; protein serine/threonine phosphatase activity; cellular response to oxidative stress

Protein: Serine/threonine-protein phosphatase PP1-1 (SIT4, YDL047W, UniProt P20604)